RNF19A: pathway-derived functional interactions
Reactome functional interaction network. Organism: Homo sapiens.

- RNF19A acts on [catalysis, same complex, shared input] UBE2A.
- RNF19A acts on and is acted on by [catalysis, same complex, shared input] RPS27A, UBA52, UBB, UBC.
- RNF19A acts on and is acted on by [catalysis, shared input] BTRC, CCNF, CUL1, DTX3L, FBXL12, FBXL13, FBXL14, FBXL15, FBXL16, FBXL18, FBXL19, FBXL20, FBXL21P, FBXL22, FBXL3, FBXL4, FBXL5, FBXL7, FBXL8, FBXO10, FBXO11, FBXO15, FBXO17, FBXO2, FBXO21, FBXO22, FBXO27, FBXO30, FBXO31, FBXO32, FBXO4, FBXO40, FBXO41, FBXO44, FBXO6, FBXO7, FBXO9, FBXW10, FBXW11, FBXW12, FBXW2, FBXW4, FBXW5, FBXW7, FBXW8, FBXW9, HECTD2, HERC5, HERC6, HUWE1, LMO7, LONRF1, MIB2, MYLIP, NEDD4L, RBBP6, RBCK1, RBX1, RLIM, RNF114, RNF115, RNF144B, RNF19B, RNF213, RNF217, SIAH1, SIAH2, SKP1, SKP2, SMURF2, SPSB1, TRIM21, TRIM36, TRIM69, TRIP12, UBR2, UNKL, WSB1, ZNRF1, ZNRF2.